Organism: Gluconobacter oxydans 621H
Source: RegPrecise 3
Regulator type: Transcription factor
Regulation mode: repressor
Size: 7 genes in 5 operons
Method: comparative genomics reconstruction; positions are relative to the first gene's start codon

Regulated operons:
Operon PF08856
  Site: TGATCATTATGTTATAACATAAC at -46 (score 5.4)
  PF08856 (GOX2213): Hypothetical protein
Operon omr1
  Site: ATTATGTTATATCATAACAGTTC at -178 (score 5.6)
  omr1 (GOX0562): Predicted zinc-regulated TonB-dependent outer membrane transporter
Operon omr
  Site: GAACTGTTATGATATAACATAAT at -80 (score 6.4)
  omr (GOX0561): Predicted zinc-regulated TonB-dependent outer membrane transporter
Operon znuA2-znuC2-znuB2
  Site: GATGTGTTACTTTATAACGCTAC at -50 (score 5.3)
  znuA2 (GOX1044): Zinc ABC transporter, periplasmic-binding protein ZnuA
  znuC2 (GOX1045): Zinc ABC transporter, ATP-binding protein ZnuC
  znuB2 (GOX1046): Zinc ABC transporter, inner membrane permease protein ZnuB
Operon yciC
  Site: CGATTGTTATGTTATAACATAAT at -73 (score 6.1)
  yciC (GOX2212): Putative zinc chaperone, COG0523 family

Regulon: Zur regulon
Biological process: Zinc homeostasis
Effector: Zinc ion, (Zn2+)
Regulator family: FUR
Regulator locus tag: GOX0811
Regulog: Zur - Rhodospirillales
